DZIP3 (Homo sapiens): relations recorded in Comparative Toxicogenomics Database
Pathway Commons computed the links between genes from records about chemicals. Many just mean that two genes share a chemical or a treatment in the cited papers.

DZIP3 has its expression controlled by EGF [PMID 24758408]; INS [PMID 28628672].
DZIP3 is affected by (-)-epigallocatechin 3-gallate [PMID 22079256]; 17beta-estradiol [PMID 24758408]; 3-isobutyl-1-methyl-7H-xanthine [PMID 28628672]; FR900359 [PMID 37730182]; Gold [PMID 25523186]; N(alpha)-methyl-L-tryptophan [PMID 31054353]; S-(1,2-dichlorovinyl)-L-cysteine [PMID 35811015]; aflatoxin B1 [PMID 22100608]; all-trans-retinoic acid [PMID 23724009]; amphotericin B [PMID 28534445]; berberine [PMID 27311644]; bisphenol F [PMID 28628672]; caffeine [PMID 35688186]; cobalt dichloride [PMID 19376846]; copper(II) sulfate [PMID 19549813]; coumarin [PMID 35688186]; cyclosporin A [PMID 25562108]; dexamethasone [PMID 28628672]; ethyl methanesulfonate [PMID 23649840]; hydrogen peroxide [PMID 20044591]; indometacin [PMID 28628672]; lipopolysaccharide [PMID 35811015]; methyl methanesulfonate [PMID 23649840]; methylmercury chloride [PMID 28001369]; paracetamol [PMID 26690555, 33387578].
DZIP3 is affected by perfluorooctane-1-sulfonic acid [PMID 27153767]; potassium chromate [PMID 22079256]; silicon dioxide [PMID 25351596]; sunitinib [PMID 31533062]; trichostatin A [PMID 24935251]; urethane [PMID 28818685]; valproic acid [PMID 25979313, 29154799].